SBF1 (Homo sapiens): relations recorded in Comparative Toxicogenomics Database
Pathway Commons computed the links between genes from records about chemicals. Many just mean that two genes share a chemical or a treatment in the cited papers.

SBF1 has its state changed by ABCB1 [PMID 25728017, 28903495]; ALAD [PMID 16341691, 19515364, 20510440, 28903495, 30025905, 30081045]; ALDH2 [PMID 28212632, 28903495]; BACH1 [PMID 28903495, 36096218]; GCLM [PMID 25728017, 28903495]; GSTT1 [PMID 25728017, 28903495]; HECTD4 [PMID 28212632, 28903495]; MT2A [PMID 22005883, 28903495]; MYL2 [PMID 28212632, 28903495]; SLC11A2 [PMID 25483413, 28903495]; SLC4A7 [PMID 17687451, 28903495]; STIM1 [PMID 24953315, 28903495]; TRPC1 [PMID 24953315, 28903495]; VDR [PMID 19515364, 20692022, 23433214, 28903495].
SBF1 is affected by (+)-catechin [PMID 24763279]; 2-methylcholine [PMID 21179406]; Arsenic [PMID 18414638, 25304211]; FR900359 [PMID 37730182]; acrylamide [PMID 32763439]; bisphenol A [PMID 25181051, 29275510]; caffeine [PMID 35688186]; crocidolite asbestos [PMID 29523930]; dicrotophos [PMID 28302478]; dieldrin [PMID 31068361]; lead(0) [PMID 28903495]; ochratoxin A [PMID 19287073]; ozone [PMID 35430440]; paracetamol [PMID 22230336, 33387578]; perfluorohexanesulfonic acid [PMID 25812627, 37995155]; perfluorononanoic acid [PMID 25812627]; perfluorooctane-1-sulfonic acid [PMID 25812627, 37528559]; perfluorooctanoic acid [PMID 25812627]; sunitinib [PMID 31533062].